A biochemical reaction

Equation
ATP + [L-Asp(4-L-Arg)]n + L-Aspartate <=> ADP + Orthophosphate + [L-Asp(4-L-Arg)]n-L-Asp

Compounds
  ATP (C00002, C10H16N5O13P3)
  ADP (C00008, C10H15N5O10P2)
  Orthophosphate (C00009, H3PO4)
  L-Aspartate (C00049, C4H7NO4)
  [L-Asp(4-L-Arg)]n (C19709, H2O(C10H17N5O4)n)
  [L-Asp(4-L-Arg)]n-L-Asp (C19710, C4H7NO4(C10H17N5O4)n)

Substrate-product pairs
  ATP / ADP (RC00002)
  L-Aspartate / [L-Asp(4-L-Arg)]n-L-Asp (RC00064)
  [L-Asp(4-L-Arg)]n / [L-Asp(4-L-Arg)]n-L-Asp (RC00141)

The reaction described above: cyanophycin:L-aspartate ligase (ADP-forming)
KEGG reaction R09592

Enzymes
  cyanophycin synthase (L-aspartate-adding) (EC 6.3.2.29)

Cross-references
  RHEA: 13280
